MNXR182506: 2.3.1.43-RXN.e

Reaction: Lecithin + a sterol = 1-Acylglycero-Phosphocholines + a sterol ester
Not balanced or not checked.
EC numbers: 2.3.1.43 (phosphatidylcholine--sterol O-acyltransferase)

The same reaction in each source database:
- ModelSEED rxn37914 (2.3.1.43-RXN.e): Lecithin + Sterols = Steryl-Esters + 1-Acylglycero-Phosphocholines
